Protein: SERINC5 (serine incorporator 5)
Organism: Homo sapiens
Source: PhosphoSitePlus regulatory sites
Protein type: Membrane protein, integral; Membrane protein, multi-pass
UniProt: Q86VE9

Modified sites with a known effect (2):
- K130 ubiquitylation: HNGFWFFkLLLLGAM | domain Serinc | function: intracellular localization | note: downregulation by HIV-1 Nef,  required for SERINC5 anti-HIV-1 activity | PMID 35474067
- S360 phosphorylation: ARCCFCFsPGGEDTE | domain Serinc | function: protein degradation; molecular association, regulation | process: endocytosis, induced | note: induces interaction with HIV-1 Nef protein | PMID 34380030
